# Forasartan Action Pathway (SMP0000160, PW000280)

Organism: Homo sapiens
Category: Metabolite Pathway / Drug Action

## Description
Candesartan (also named Blopress or Atacand) is an active metabolite of angiotensin II receptor blockers (ARBs) pro drug, candesartan cilexetil. Candesartan cilexetil converts to candesartan rapidly in gastrointestinal tract during absorption. Candesartan competes with angiotensin II to bind type-1 angiotensin II receptor (AT1) in many tissues (e.g. vascular smooth muscle, the adrenal glands, etc.) to prevent increasing sodium, water reabsorption and peripheral resistance (that will lead to increasing blood pressure) via aldosterone secretion that is caused by angiotensin II. Therefore, action of candesartan binding to AT1 will result in decreasing blood pressure. For more information on the effects of aldosterone on electrolyte and water excretion, refer to the description of the \spironolactone\:http://pathman.smpdb.ca/pathways/SMP00134/pathway or \triamterene\:http://pathman.smpdb.ca/pathways/SMP00132/pathway pathway, which describes the mechanism of direct aldosterone antagonists. Candesartan is an effective agent for reducing blood pressure and may be used to treat essential hypertension and heart failure.

## Reactions
1. Transport: Angiotensin-converting enzyme (ACE) => Angiotensin-converting enzyme (ACE)
2. Transport: Angiotensinogen (AGT) => Angiotensinogen (AGT)
3. Angiotensinogen (AGT) => Unknown + Angiotensin I; catalyst: Renin (REN); EC 3.4.23.15
4. Angiotensin I => Angiotensin II; catalyst: Angiotensin-converting enzyme (ACE)
5. Transport: Renin (REN) => Renin (REN)

## Regulation
Inhibition (-): Forasartan inhibition of Type-1 angiotensin II receptor; Forasartan [Cell Membrane]; Type-1 angiotensin II receptor (AGTR1) [Cell Membrane]

## Linked pathways
Forasartan inhibition of Type-1 angiotensin II receptor

## Proteins
Angiotensinogen (AGT, P01019); Angiotensin-converting enzyme (ACE, P12821); Renin (REN, P00797); Type-1 angiotensin II receptor (AGTR1, P30556)

## Metabolites
Angiotensin I; Angiotensin II; Forasartan

## References
PMID 1378723, PMID 1543512, PMID 1567413, PMID 6324167, PMID 3530608, PMID 6391881, PMID 6089875, PMID 2924688, PMID 1692023, PMID 1649623, PMID 10769174, PMID 10969042, PMID 29190205, PMID 23886814, PMID 24459521, PMID 19427492